Hedgehog pathway

Organism: Drosophila melanogaster
Source: Reactome R-DME-209392; GO: smoothened signaling pathway (GO:0007224)

In the Hedgehog signalling pathway, as in the Wingless pathway, there are two main sets of signalling events. One comes into play when the Hedgehog (N-HH) ligand is bound to its cell surface receptor, Patched (PTC) and the other set occurs when the ligand isn't bound to it.
In Hedgehog sending cells, full-length Hedgehog ligand (HH) undergoes an autoprocessing event culminating in cleavage of itself into an N-terminal fragment (N-HH) modified by cholesterol and a C-terminal fragment (C-HH) which is no longer used in the pathway. N-HH is further processed through the action of the protein-cysteine N-palmitoyltransferase, Rasp (RASP), which palmitoylates the ligand. N-HH is secreted extracellularly with the assistance of the membrane protein, Dispatched (DISP). Efficient movement of N-HH requires heparan sulphate proteoglycans (HSPGs) such as Dally (DALLY) and Dally-like protein (DLP), which can aid the accumulation of N-HH at the cell surface and facilitate intercellular transport of ligand.
In cells not exposed to HH, the transmembrane protein PTC inhibits the transmembrane residing Smoothened (SMO). In the cytosol, full-length Cubitus Interruptus protein (CI) forms a complex with the Suppressor of Fused protein (SU(FU)) and the large kinesin-like scaffold protein, Costal2 (COS), which also binds the Ser/Thr protein kinase, Fused (FU). COS recruits the Ser/Thr kinases: protein kinase A (PKA-C1); Shaggy (SGG); casein kinase I alpha (CKIalpha); and casein kinase I epsilon (DCO). These phosphorylate CI which is now recognised by Slimb (SLMB) which is part of the SCF ubiquitin ligase complex. CI is ubiquitinated and partially degraded by the proteasome resulting in a truncated CI (CI75) which transports to the nucleus where it acts as a repressor of transcription.
However, if N-HH ligand is in the vicinity of the Hedgehog receiving cell, it binds to PTC, reducing the inhibiting effect PTC has on SMO. This leads to increased phosphorylation of SMO by PKA-C1 and CKIalpha, accompanied by a conformational change, increased stability and enhanced surface accumulation. CI associates with SMO via COS and is no longer efficiently phosphorylated and proteolysed after SMO activation. FU, COS and SU(FU) are phosphorylated and full-length CI gains greater access to the nucleus, where it activates transcription.
References, PMID: 16596340, 16246157, 15803137, 15205520, 12200154, 14556242, 15104233, 16339192

Parent pathway: Drosophila signaling pathways
Contains the pathways:
- N-HH ligand not bound to PTC receptor complex
- Formation and transport of the N-HH ligand
- N-HH ligand bound to PTC receptor complex

Members (sub-pathways included) (77): Apc, Apc2, Axn, CkIIalpha, CkIIbeta, CkIalpha, Cul1, Cul3, Dsor1, Pka-C1, Pp2A-29B, Prosalpha1, Prosalpha2, Prosalpha4, Prosalpha5, Prosalpha6, Prosalpha7, Prosbeta1, Prosbeta2, Prosbeta3, Prosbeta4, Prosbeta5, Prosbeta6, Prosbeta7, Raf, Roc1a, Roc1b, RpL40, RpS27A, Rpn1, Rpn10, Rpn11, Rpn12, Rpn2, Rpn3, Rpn5, Rpn6, Rpn7, Rpn8, Rpn9, Rpt1, Rpt2, Rpt3, Rpt4, Rpt5, Rpt6, Sem1, SkpA, Su(fu), Ubi-p63E, Uch-L5, Usp14, arm, ave, boi, ci, cnk, cos, dally, dco, disp, dlp, eff, fu, hh, ihog, ksr, mnd, mts, par-1, ptc, rasp, rdx, sgg, slmb, smo, tws